beta-lapachone (part 1 of 2)
Homo sapiens, Comparative Toxicogenomics Database, MeSH C014638

Beta-lapachone results in increased expression of mRNA:
- AAAS, AAGAB, AAMP, ABAT, ABCA2, ABCB7, ABCB8, ABCB9, ABHD11, ABHD12, ABHD3, ABLIM3, ACACA, ACADM, ACADVL, ACAP2, ACD, ACOT7, ACOX1, ACP6, ACP7, ACSF3, ACSL5, ACTB, ACTG1, ACTL6A, ACTN1, ACTN4, ACTR3C, ACY1, ADAM15, ADAMTSL4, ADAMTSL5, ADCY7, ADD3, ADGRE2, ADGRG1, ADI1, ADK, ADM, ADM2, ADNP2, ADPGK, ADSL, AEN, AFMID, AFTPH, AGR2, AGTPBP1, AHNAK, AHNAK2, AKAP1, AKAP12, AKNA, AKR1B10, AKR1C1, AKR1C2, AKR1C3, AKR1E2, ALAS1, ALDH3A1, ALG8, ALKBH1, ALKBH2, ALOXE3, ALS2CL, AMBRA1, AMD1, AMDHD2, AMOTL2, AMPD3, AMT, ANAPC10, ANAPC11, ANAPC5, ANKHD1, ANKMY1, ANKRD11, ANKRD27, ANKRD37, ANKRD49, ANKRD54, ANKS3, ANKZF1, ANO1, ANXA1, ANXA2, ANXA2P2, ANXA3, AP1AR, AP3B1, AP3D1, AP3S2, APOL6, APPL1, APRT, APTX, ARC, AREG, ARF4, ARFGAP2, ARFGAP3, ARFIP2, ARFRP1, ARG2, ARHGAP22, ARHGAP25, ARHGAP26, ARHGAP27, ARHGAP4, ARHGAP40, ARHGAP8, ARHGDIA, ARHGEF2, ARID1A, ARID3B, ARL14, ARL4D, ARMC1, ARMC10, ARMC8, BMAL1, ASAH1, ASAH2B, ASB16-AS1, ASNS, ASPH, ASS1, ATAD1, ATAT1, ATF3, ATF4, ATL2, ATP13A2, ATP2B4, ATP2C1, ATP5F1A, ATP5F1C, ATP5PO, ATP6V0A4, ATP6V0B, ATP6V0D1, ATP6V1B1-AS1, ATP6V1C1, ATP6V1D, ATP6V1E1P1, ATP8B2, ATRIP, ATXN2, AUP1 (PMID 38218311)
- AVPI1, AZI2, B3GALNT1, B4GALNT3, B4GALT2, B9D1, BAG6, BATF2, BBC3, BBS4, BCAP29, BCAR3, BCL2L1, BCL3, BCLAF1, BCOR, BDH1, BEST1, BEX2, BFAR, BHLHA15, BHLHE41, BIRC2, BIRC6, BMP6, BNIP1, BNIP2, BOD1, BPNT1, BRD9, BRMS1, BSG, BUD23, BUD31, BZW1, BZW2, C11orf68, C11orf96, C12orf43, C14orf93, CLMB, C18orf32, C19orf33, MICOS13, C1orf116, C1orf159, C1orf54, C1R, C1RL, C2, C3, CEP15, C5orf22, C6orf132, C6orf141, CA12, CAB39, CACNA2D4, CALB2, CALCOCO1, CALCOCO2, CALM1, CAMK2N1, CAMKV, CAMTA1, CAMTA2, CANX, CAP1, CAPG, CAPN2, CAPN5, CAPRIN2, CARD11, CARD19, CARMIL2, CARS2, CASP4, CASP7, CASZ1, CATSPER2, CAV2, CBARP, CBFA2T2, CBR3-AS1, CBS, CC2D1B, CC2D2A, CCAR2, CCDC124, CCDC125, CCDC32, MIX23, CCDC61, CCDC66, CCDC69, CCDC82, CCL20, CCNB1IP1, CCND1, CCNDBP1, CCNG2, CCNQ, CCPG1, CCS, CCT3, CCT5, CCT6A, CD151, CD163L1, CD22, CD276, CD44, CD55, CD58, CD59, CD63, CD68, CD81, CD9, CDA, CDC16, CDC42EP1, CDC42EP2, CDCP1, CDH1, CDH13, CDHR2, CDIPT, CDK3, CDK5R2, CDK5RAP1, CDK7, CDKN1A, CDKN1C, CEACAM1, CEACAM5, CEACAM6, CEBPB, CEBPG, CEBPZOS, CELSR1, CENPP, CEP152, CEP63, CEP76, CEP85L, CEPT1, CERS2, CERS5, CES2 (PMID 38218311)
- CFLAR, CGB1, CGB2, CGB5, CGB8, CHCHD4, CHD4, CHID1, CHN1, CHST3, CIRBP, CITED2, CLASRP, CLCF1, CLDND1, CLIC1, CLIP1, CLIP2, CLK3, CLN6, CLPB, CLPTM1, CLPTM1L, CLTB, CLU, CLUHP3, CMTM3, CMTM7, CNDP2, CNIH1, CNIH4, CNOT2, CNP, COA4, COG4, COL4A2, COL6A2, COMMD3, COMMD4, COP1, COPG1, COQ2, COQ6, COQ8A, COQ9, CORO1C, CORO2A, COX10, COX4I1, COX6B2, CPEB4, CPLX1, CPLX2, CRACR2A, CREB3L2, CREBBP, CREBRF, CRLS1, CRMP1, CRNDE, CRYBA2, CRYBG2, CSAD, CSDE1, CSF2, CSNK1D, CSNK2A1, CSNK2B, CSRNP1, CST7, CSTA, CTDNEP1, CCN2, CTIF, CTNND1, CTRL, CTSA, CTSB, CTSL, CTTN, CXCL16, CXCL2, CXCL3, CXCL8, CYB561A3, CYB561D1, CYB5R3, CYFIP1, CYP2R1, CYP4F3, CYTH2, CYTOR, DAB2IP, DAP3, DAPK3, DAZAP1, DBN1, DBNDD2, DBNL, DBP, DCAF11, DCAF15, DCP1A, DCTN1, DCUN1D2, DDA1, DDB1, DDIT3, DDIT4, DDR1, DDX17, DDX19A, DDX23, DDX24, DDX39B, DDX47, DDX50, DDX52, DDX59, DDX60L, DEAF1, DENND2C, DENND3, DGKZ, DHODH, DHPS, DHRS1, DHRS12, DHX30, DHX35, DIP2A, DKK1, DLG1, DMKN, DMPK, DNAAF5, DNAH14, DNAJB2, DNAJB6, DNAJB9, DNAJC12, DNAJC6, DNM2, DNMT3A, DNPEP, DNTTIP1, DOC2B, DOCK4, DOCK6, DOCK7 (PMID 38218311)
- DOCK9, DONSON, DPF1, DPH2, DPP3, DPY30, DRAP1, DRG1, DROSHA, DST, DUSP1, DUSP10, DUSP13B, DUSP16, DUSP2, DUSP4, DUSP5, DUSP8, DVL1, DVL2, DYNC1H1, DYNC1I1, DYNLRB1, DYRK4, ECD, ECE1, ECHDC1, ECM1, EDAR, EDC3, EEF1B2, EEF1G, EEFSEC, EFNA1, EFNB1, EGR1, EGR2, EGR3, EHBP1, EIF1, EIF1AD, EIF2AK4, EIF2D, EIF2S1, EIF3E, EIF3I, EIF3J, EIF3L, EIF4A2, EIF4B, EIF4E, EIF4G1, EIF5A, EIPR1, ELAPOR2, ELOVL1, ELP3, EMD, EML2, EMP1, EMP3, ENO1, ENO2, ENOPH1, ENTPD4, ENTPD6, ENY2, EOLA1, EPB41L2, EPB41L4A-AS1, EPHA2, EPHB6, EPM2AIP1, EPN2, EPS8L1, EPS8L2, ERBB2, ERC1, ERCC1, EREG, ERGIC3, ERICH1, ERN1, ERO1A, ERRFI1, ESD, ESRP2, ETFA, ETHE1, ETS1, EVA1B, EXD2, EXOC3, EXOG, EXOSC1, F10, FA2H, FAM107B, PHETA1, FAM110C, SIRAL1, FAM120AOS, NIBAN2, FAM169A, FAM177A1, ATOSB, FAM219B, FAM220A, FAM221A, FAM241B, FAM25A, CYRIB, TLCD3A, SACK1C-AS1, FAM86EP, FAM86HP, CIAO2A, TSLIG3A, TSLIG3B, FASTKD1, FAXC, FBL, FBXL12, FBXL2, FBXL5, FBH1, FBXO22, FBXO3, FBXO44, FBXO6, FCHO1, FDFT1, FECH, FEZ2, FGFR1, FHIP2B, FHL1, FHL2, FHL3, FKBP11, FKBP14, FKBP1A, FLCN, FLII, FLNA, FLNB, FLNB-AS1, FLOT1, FLOT2, FOS (PMID 38218311)
- FOSB, FOSL1, FOSL2, FOXC1, FOXK1, FOXL1, FOXRED1, FPGS, FSAF1, FSTL3, FTH1, FTH1P10, FTH1P11, FTH1P2, FTH1P20, FTH1P23, FTH1P7, FTH1P8, FTLP14, FTSJ1, FUBP3, FUOM, FXR2, FXYD5, FZD10, FZD3, FZD6, GABARAPL1, GABPB1, GADD45A, GADD45B, GALE, GALNT1, GALNT9, GAPDH, GAREM2, GARS1, GAS5, GAS8-AS1, GAST, GBA2, GBE1, GCLM, GDAP2, GDF15, GDI1, GEM, GEMIN5, GFM2, GFRA3, GGT1, GIGYF2, GIT2, GJB3, GJB4, GK, GLB1, GLB1L, GLOD4, GLUD1, GMEB1, GMFB, GMPPA, GNAS, GNG10, GNPDA1, GNPTG, GON4L, GORAB, GORASP2, GOSR1, GOSR2, GPAT3, GPATCH4, GPC1, GPI, CMKLR2, GPR107, GPR132, GPR135, GPR137, GPR137B, GPHRB, GPRC5A, GPSM1, GPX8, GRB10, GRB7, GRK2, GRPEL1, GRPEL2, GSTK1, GSTP1, GSTZ1, GTF2A2, GTF2B, GTF2E1, GTF2E2, GTF2H2, GTF2IP20, GTF3A, GTF3C5, GTPBP10, GTPBP2, GTPBP3, GUCD1, GUK1, GULP1, GZMM, H4C16, HACD3, HADHA, HARS1, HARS2, HAUS3, HAUS4, HAX1, HBEGF, HBP1, HBS1L, HCG18, HCG4B, HDAC10, HDDC2, HDGF, HDGFL2, HDHD5, HDLBP, HECA, HELB, HELZ, HELZ2, HENMT1, HERC2P3, HERPUD1, HES4, HES7, HGS, HIC1, HIGD1A, HIGD1B, HIKESHI, HIPK3, HIVEP2, HKDC1, HLA-B, HLA-C, HLA-E, HMBS, HMOX1 (PMID 38218311)
- HNRNPC, HOOK2, HOXB-AS3, HOXC10, HPS4, HR, HRAS, HSBP1, HSBP1L1, HSD17B1, HSD17B2, HSD17B8, HSF1, HSPA14, HSPA6, HSPA8, HSPA9, HSPD1, HUWE1, HYPK, IARS1, IBTK, ICA1, ICAM2, ICE2, IDH1, IDS, IER3, IER3-AS1, IER5, IFRD1, IFT46, IGDCC4, IGFBP1, IGFBP3, IGFBP6, IGFL1P1, IGFL2-AS1, IKBKG, IKBKGP1, IKZF5, IL11, IL12A, IL13RA1, IL15RA, IL17C, IL17RC, IL36R, IL20RB, IL23A, IL6R, ILF3, IMP4, IMPDH1, ING3, INHBE, INO80B, INPP1, INPP5E, INPPL1, INTS10, INTS4, IP6K2, IPO5, IRAK2, IRF1, IRF7, ISG20, ISL2, ISM1, IST1, ITGA3, ITGB1, ITGB1BP1, ITGB1-DT, ITGB4, ITGB5, ITGB7, ITPKA, ITPKC, ITPRIP, ITPRIPL2, JADE3, JAG1, JAG2, JARID2, JMJD4, JMJD6, JOSD1, JPH1, JPT1, JRK, JUNB, KANSL1, KANSL2, KAT14, KAT8, KATNA1, KATNBL1, KCNAB2, KCNH8, KCNN4, KCTD11, KCTD13, KCTD15, KCTD18, KCTD9, KDM4A, KDM5A, KDM5B, KDM6B, KIAA0040, KIAA1191, KIFAP3, KLC2, KLC3, KLC4, KLF15, KLF4, KLF6, KLF9, KLHDC7B, KLHL18, KLHL21, KLHL42, KLK10, KPNA1, KPNA7, KRIT1, KRT14, KRT15, KRT16, KRT17, KRT18, KRT6A, KRT81, KYAT3, L1CAM, LAMA3, LAMB2, LAMB3, LAMC2, LAMP2, LAP3, LARP1B, LARP6, LARP7, LARS1, LAT, LAT2 (PMID 38218311)
- LBH, LBHD1, LCK, LCN2, LDAH, LDHA, LDHB, LEF1, LEMD1, LEPROTL1, LETM2, LGALS1, LGALS3, LGALS3BP, LIME1, LIMS1, LINC00365, LINC00460, LINC00491, LINC00847, LINC00941, LINC00973, LINC01273, LINC01278, LINC01940, LINC02405, LINC02454, LINC-PINT, LMAN2L, LMO7, LOXL2, LPAR5, LPIN3, LRCH3, LRP6, LRRC37A4P, LRRC37B, LRRC41, LRRC42, LRRC57, LRRC8A, LRRFIP1, LSM14A, LSM5, LSM6, LSMEM2, LSP1, LTAP1, LTBP4, LTBR, LUC7L, LURAP1L, LY96, LYL1, LYPD3, LYPLA1, LYRM2, MAD1L1, MAD2L2, MAF1, MAFF, MAFK, MALL, MANEAL, MAP1B, MAP1LC3B, MAP1LC3B2, MAP2K2, MAP2K3, MAP4K5, MAPK8, MAPKAPK3, MAPKAPK5, MARK1, MARK2, MARK3, MARS1, MARVELD2, MAST1, MAST2, MAX, MBD4, MBNL1, MCL1, MCM10, MCM4, MCRS1, MCTP1, MCU, MDFI, MDGA1, MDK, MDM4, MECP2, MED10, MED15, MED17, MED24, MEIS3, MELTF, METRNL, METTL1, METTL22, METTL2B, METTL6, METTL9, MFF, MFSD11, MGAT4B, MGST1, MIA2, MIA3, MICAL1, MICAL2, MICALL1, MID2, MIER2, MIF4GD, MIGA1, MINK1, MIR22HG, MIR4435-2HG, MIRLET7BHG, MKNK2, MKRN1, MLH1, MLLT6, MLST8, MMP14, MMP17, MMS22L, MNAT1, MOB1A, MORC4, MORF4L1, MPHOSPH10, MPI, MPP3, MPRIP, MPZ, MPZL3, MREG, MRPL13, MRPL37, MRPL42, MRPL52, MRPL55, MRPS2, MSL3, MSRB1 (PMID 38218311)
- MSTO1, MT1X, MTAP, MTF2, MTFR1, MTHFD2, MTIF2, MTMR1, MTMR11, MTMR2, MTO1, MTX3, MUTYH, MYL6B, MYO10, MYO1D, MYO1E, MYO5B, MYOF, NAA20, NAAA, NADK, NAGK, NAGPA, NAGS, NAIF1, NAPA, NAT10, ASPNAT, NBPF1, NBPF20, NBPF3, NCAPG2, NCF2, NCOA7, NDRG1, NDUFA10, NDUFA12, NDUFA3, NDUFA7, NDUFAF5, NDUFB2, NDUFB8, NDUFS2, NDUFS4, NDUFV1, NDUFV2, NECAP1, NEDD1, NELFA, NEU1, NFE2L1, NFKBIA, NFS1, NFYC, NGDN, NGEF, NGLY1, NIT1, NKD2, NMD3, NMRAL2P, NMT1, NOB1, NOSIP, NPC1L1, NPEPL1, NPIPB4, NPLOC4, NPTN, NPW, NQO1, NQO2, NR1D1, NR1H2, NRP1, NRP2, NSDHL, NSF, NSMCE1, NSMCE2, NSMF, NSUN5, NT5C2, NT5C3B, NT5DC4, NTF6B, NTMT1, NTSR1, NUDT2, NUDT5, NUF2, NUP43, NUP50, NUP62, NUP62CL, NUP88, NUP98, NXPH4, OAF, OASL, OAT, OCIAD1, OCIAD2, ODF2, OGT, OPTN, ORAI3, OS9, OSBPL10, OSBPL2, OSBPL9, OSCAR, OSER1, OSGIN1, OSR2, OSTC, OSTM1, OTOP2, P4HA1, PACSIN2, PAFAH1B1, PAM16, PANX2, TENT2, PAPOLA, PAPSS1, PAQR3, PAQR5, PARP10, PARP3, PAX8-AS1, PAXBP1, PCBP1-AS1, PCBP2, PCCA, PCDH1, PCGF1, PCK2, PCNP, PCNX1, PCNX4, PDCD10, PDCD6IP, PDE8A, PDHA1, PDLIM2, PDLIM4, PDLIM5, PDLIM7 (PMID 38218311)
- PDXDC1, PEA15, PEMT, PERM1, PES1, PFDN2, PFKFB3, PGAP2, PGS1, PHACTR2, PHAX, PHB1, PHC1, PHF1, PHF11, PHF3, PHF5A, PHGDH, PHLDA2, PHLDA3, PHYKPL, PI4KAP1, PICALM, PIDD1, PIGA, PIGG, PIGL, PIGT, PIH1D1, PIH1D2, PIK3CB, PIK3R2, PIM1, PIM3, PIMREG, PIP5K1A, PITPNB, PITPNM1, PITRM1, PITX2, PJA1, PKIG, PKM, PKP4, PLAU, PLAUR, PLCB2, PLCB3, PLCD3, PLD6, PLEKHA7, PLEKHG1, PLEKHG3, PLEKHG5, PLEKHM1, PLEKHM1P1, PLEKHN1, PLK3, PLOD3, PLP2, PLRG1, PLS1, PLS3, PLXND1, PMAIP1, PMEPA1, PMF1, PML, PMP22, PMPCB, PMS2, PNPLA8, PNPO, POC1B, POC5, POFUT3, POGZ, POLD4, POLE4, POLM, POLR1D, POLR2D, POLR2F, POLR3D, POMP, POMT1, POPDC3, PORCN, POT1, POU6F1, PPA2, PPARG, PPARGC1B, PPCDC, PPCS, PPDPF, PPIA, PPIF, PPIH, PPP1CA, PPP1R13L, PPP1R15A, PPP1R18, PPP1R26-AS1, PPP2CB, PPP2R5C, PPP3CC, PPP4R3A, PPP6R3, PPT2, PPWD1, PQBP1, SLC66A1, PRCP, PRDM1, PRDM10, PRDM16, PRH1, PRIMPOL, PRKAG1, PRKCI, PRMT1, PRNP, PROSER2, PROSER3, PRPF19, PRPF8, PRR3, PRR5, PRSS16, PRSS22, PRSS27, PRSS3, PSAP, PSMA5, PSMB4, PSMB7, PSMB8, PSMC3, PSMD1, PSMD13, PSMD14, PSMD2, PSMD4, PSMD7, PSMD8, PSMD9, PSMG2, PSPH, PSRC1 (PMID 38218311)
- PTGES2, PTGES3L, PTGR1, PTGS1, PTK2, PTK2B, PTK6, PTP4A2, PTP4A3, PTPA, PTPN2, PTPRA, PTTG1, PUS3, PVT1, PXN, PYCR2, PYGB, QTRT1, R3HCC1, R3HDM4, RAB15, RAB1A, RAB2A, RAB35, RAB36, RAB39B, RAB3IL1, RAB4B, RAB5A, RABGAP1L, RABGEF1, RABGGTA, RABL2B, RABL3, RAC2, RACGAP1, RACK1, RAD51C, RAET1L, RALA, RAN, RANBP1, RANBP10, RANBP3, RANGAP1, RAP1GDS1, RAPGEF3, RAPGEF6, RARG, RARS2, RASD1, RASSF7, RBBP8, RBCK1, RBM23, RBM3, RBM39, RBM42, RBPMS2, RELA, REPIN1, REXO4, RFC4, RFC5, RFNG, RFT1, RGCC, RGMA, RGPD8, RGS16, RGS3, RHBDF1, RHNO1, RHOBTB1, RHOF, RHOT2, RIN1, RINL, RIPK1, RIPOR1, RLBP1, RMC1, RMDN1, RMP24, RN7SKP269, RND1, RND3, RNF111, RNF146, RNF167, RNF181, RNF19B, RNF216P1, RNF223, RNF24, RNF4, RNF40, RNF41, RNFT1, RNH1, RNPEPL1, RNU1-16P, RNVU1-18, RPAIN, RPF2, RPGRIP1L, RPL10, RPL10A, RPL12, RPL13, RPL13A, RPL13AP7, RPL15P18, RPL18, RPL18A, RPL21, RPL22L1, RPL26, RPL26L1, RPL27A, RPL28, RPL29P14, RPL3, RPL32, RPL36A, RPL38, RPL4, RPL41, RPL5, RPL6, RPL7, RPL9, RPLP0, RPLP0P2, RPN1, RPS12P26, RPS13, RPS16, RPS18, RPS21, RPS23, RPS27, RPS27L, RPS29, RPS3, RPS5, RPS6KA1, RPS6KA2, RPS6KA4 (PMID 38218311)
- RPS6KB2, RPS6KL1, RPS7, RPS9, RRAS2, RRM1, RSL1D1, RSL24D1, RSPH3, RSRC2, RTCB, RTF2, RTN2, RTN3, RUFY1, RUVBL2, RXRA, RYK, S100A1, S100A10, S100A11, S100A13, S100A14, S100A16, S100A2, S100A4, S100A5, S100A6, S100P, SAP30BP, SAR1B, SARAF, SARNP, SARS1, SART3, SAT1, SAT2, SBDSP1, SBK3, SBNO2, SCARF2, SCEL, SCYL1, SDC4, SDCBP2, SDF2, SDHAF2, SDHC, SDR39U1, SEC13, SEC24D, SEC31A, SEC61B, SEC61G, SEC62, SECISBP2L, SELENOK, SELENOO, SELENOS, SEM1, SEMA3B, SEMA4B, SEMA7A, SEPTIN9, SERAC1, SERP1, SERPINB1, SERPINB5, SERPINB6, SERPINB8, SERPINE1, SERPINE2, SERPINH1, SERTAD1, SESN2, SF3A3, SF3B1, SFN, SGCE, SGK1, SGPL1, SGSM2, SH2D2A, SH2D3A, SH3BP4, SH3BP5L, SH3RF2, SHARPIN, SHISA5, SHMT2, SIAH1, SIRPA, SIRT3, SIRT4, SIRT6, SIX5, SKAP1, SKIC2, SLAMF9, SLC10A7, SLC16A3, SLC16A4, SLC1A4, SLC20A1, SLC20A2, SLC22A5, SLC25A17, SLC25A25, SLC25A26, SLC25A29, SLC25A38, SLC25A39, SLC25A4, SLC25A6, SLC29A1, SLC2A1, SLC2A11, SLC2A3, SLC2A4RG, SLC35A2, SLC35G2, SLC37A3, SLC38A6, SLC39A1, SLC39A4, SLC39A9, SLC43A3, SLC44A2, SLC52A2, SLC6A6, SLC75A1, SLC7A11, SLC7A6, SLC7A7, NHERF2, SLFN5, SLIRP, SLIT1, SLMAP, SLPI, SMAD2, SMAD7, SMARCA2, SMARCAD1, SMARCB1, SMG1, SMG7, SMIM12, SMN1, SMPD1 (PMID 38218311)
- SMPD4, SMURF2, SNAI1, SNAI2, SNCG, SNF8, SNHG1, SNHG11, SNHG12, SNHG15, SNHG16, SNHG17, SNHG5, SNRPA1, SNRPC, SNUPN, SNX19, SOCS1, SOCS2, SOCS3, SORBS1, SPAG7, SPANXB1, SPANXN5, SPATS2L, SPCS3, SPG21, SPIDR, SPNS3, SPPL3, SPRR2D, SPRY4, SPSB1, SPSB3, SPTLC1, SPX, SQSTM1, SREK1IP1, SRI, SRP19, SRP54, SRRM1, SRSF2, SRSF4, SRSF6, SRXN1, SSBP1, SSR2, SSR3, SSR4, ST6GALNAC4, ST7, STAMBP, STARD10, STAT1, STAU1, STAU2, STC2, STEAP1, STEAP3, STK16, STK36, STPG1, STRADA, STT3A, STX1A, STX4, STX5, STX6, STXBP1, STXBP2, SUB1, SUCLA2, SUGP1, SULF2, SULT1A3, SULT1C2, SUMF2, SUPT6H, SURF1, SURF4, SVIL, SYBU, SYMPK, SYNGAP1, SYT7, SYTL1, SYVN1, TAF15, TAF1D, TALDO1, TANGO2, TANK, TAP2, TAPBPL, TARDBP, TASP1, TATDN3, TBC1D15, TBC1D17, TBC1D19, TBC1D23, TBC1D2B, TBCB, TBKBP1, TBL1X, FASTKD4, TCEA2, TCF25, TCF3, TCIRG1, TCP1, TDG, TDP1, TDRD3, TEDC1, TEDC2, TES, TEX2, TEX261, TFAM, TFE3, TFF1, TFG, TFPI, TFRC, TGFB1I1, TH, THAP3, THAP9-AS1, THOC1, THOC5, THOC7, THUMPD3, TIMM8B, TIMM9, TIMP1, TIMP2, TINAGL1, TINCR, TINF2, TIRAP, TK2, TKFC, TM2D1, TM4SF19, TM9SF4, TMA16, TMBIM1, TMC6 (PMID 38218311)
- TMC7, TMEM150A, TMEM154, TMEM161B, TMEM205, TMEM214, TMEM230, TMEM237, TMEM256-PLSCR3, TMEM260, TMEM263, TMEM33, TMEM39A, TMEM39B, TMEM42, TMEM43, TMEM92, TMEM94, TMF1, TMPRSS4, TMX2, TNFAIP1, TNFAIP3, TNFRSF10B, TNFRSF12A, TNFRSF25, TNFSF9, TNK2, TOM1, TOP3B, TOX4, TP53BP1, TPM1, TPP1, TPT1, TPT1-AS1, TRA2B, TRAPPC10, TRAPPC12, TRAPPC3, TRIB1, TRIM16, TRIM25, TRIM29, TRIM47, TRIM5, TRIM54, TRIM8, TRIP10, TRMT1, TRMT61B, TRPV2, TSC22D3, TSC22D4, TSFM, TSPAN1, TSPO, TSSC4, TTC12, TTC4, TTLL4, TTYH2, TUBA1C, TUBB, TUBB2A, TUBB2B, TUBB2BP1, TUBB6, TUBGCP2, TUG1, TWF1, TXN, TXN2, TXNL1, TXNL4B, TXNRD1, TYW1, U2AF1L4, UAP1, UBA52, UBALD1, UBAP2L, UBB, UBC, UBE2A, UBE2D3, UBE2D3P1, UBE2E1, UBE2E2, UBE2Z, UBE3A, UBE4B, UBQLN4, UBR4, UBTF, UBXN4, UCHL3, UEVLD, UGDH, UGP2, UHRF1, ULBP2, UNC119, UNC13D, UNC45A, UNC50, UNC5B, UNC5B-AS1, UPF3A, UPP1, UQCC1, UQCC3, UQCRB, URGCP, UROD, USB1, USE1, USF1, USP10, USP21, USP28, USP3, USP31, USP39, USP4, USP45, USP47, UTP11, UTP18, VAC14, VAPB, VDAC2, VEGFA, VEZT, VGF, VIM, VMA12, VPS11, VPS13B, VPS26B, VPS35, VPS37A, VPS37B, VRK1, VSIR, VWA5A, WARS1, WASF3, WASH6P, WASHC2A (PMID 38218311)
- WASHC3, WASHC4, WBP2, WDR19, WDR41, WDR44, WDR45, WDR46, SKIC8, WDR73, WDR74, WDR75, WDR77, NTAQ1, WIPF1, WIPI1, CCN6, WNT7B, GET1, WSB1, WWC1, WWP2, XBP1, XPO5, XPO6, YBX1, YBX3, YIPF3, YIPF6, YRDC, YWHAB, YWHAZ, ZBTB2, ZBTB21, ZBTB33, ZBTB7B, ZC3H8, ZCWPW1, ZDHHC14, ZDHHC16, ZDHHC17, ZDHHC18, ZDHHC7, ZFAND2A, ZFAND5, ZFAND6, ZFAS1, ZFP36, ZFP36L1, ZFP37, ZFYVE19, ZFYVE9, ZGPAT, ZHX1, ZIC2, ZIC5, ZMAT2, ZMYM2, ZMYND11, ZBTB35, ZNF146, ZNF226, ZNF235, ZNF236, ZNF24, ZNF26, ZNF260, ZNF274, ZNF277, ZNF30, ZNF302, ZNF337, ZNF341, ZNF343, ZNF384, ZNF410, ZNF473, ZNF502, ZNF513, ZNF530, ZNF532, ZNF598, ZNF627, ZNF638, ZNF678, ZNF684, ZNF7, ZNF706, ZNF710, ZNF76, ZNF766, ZNF776, ZNF805, ZNF808, ZNF81, ZNF815P, ZNF841, ZPR1, ZRSR2, ZRSR2P1, ZSCAN26, ZSCAN32, ZSWIM8-AS1, ZUP1, ZYX (PMID 38218311)

Beta-lapachone results in decreased expression of mRNA:
- AARSD1, ABCB8, ABCD4, ABHD12, ABHD12B, ABLIM3, ACAA1, ACAA2, ACACA, ACAD10, ACAD9, ACADM, ACADVL, ACAP3, ACBD4, ACCS, ACER2, ACOT7, ACOX3, ACP5, ACSS2, ACTB, ACTG1, ACTL6A, ACTN1, ADA, ADAMTS12, ADAP1, ADAT3, ADD1, ADGRB2, ADGRG1, ADM5, ADORA2A, ADPRH, AFMID, AGAP1, AGAP3, AGBL2, AGPAT1, AGPS, AGTPBP1, AHI1, AHRR, AK7, AK9, AKAP10, AKAP6, AKR1E2, AKT1, ALDH1A3, ALDH3A2, ALG9, ALS2CL, AMACR, AMDHD2, AMIGO2, AMOT, AMPD2, ANAPC10, ANAPC5, ANG, ANKHD1, ANKRD10, ANKRD11, ANKRD19P, ANKRD22, ANKRD9, ANKS4B, ANTXR1, ANXA1, ANXA13, AOAH, AP1AR, AP1B1, AP1G2, AP1M1, AP2S1, AP4E1, APAF1, APCDD1, APEX1, APOBEC3C, APOBEC3F, APOH, COA8, APP, ARFGEF1, ARHGAP11A, ARHGAP23, ARHGAP26, ARHGAP33, ARHGAP4, ARHGDIB, ARHGEF10, ARHGEF16, ARHGEF38, ARHGEF39, ARHGEF40, ARL16, ARL6IP1, ARL6IP4, ARL6IP5, ARSG, ARSK, ASCC3, ASCL2, ASL, ASMTL, ASPHD1, ASPM, ASPSCR1, ASRGL1, ATAD2, ATAD3C, ATL1, ATL2, ATP11A, ATP2A1, ATP2A1-AS1, ATP2A2, ATP2B1, ATP5MF, ATP5MG, ATP6V0A4, ATP6V0E2, ATP6V1D, ATP8B1, ATXN2, AUH, AURKB, AXIN2, AZIN1, B3GNT5, B9D1, BABAM1, BAIAP3, BANP, BAX, BBS1, BCAM, BCAP29, BCAR3, BCKDHB, BCL2L15, BICC1, BICD1, BIRC5, BKGD, BLOC1S1 (PMID 38218311)
- BLZF1, BMP1, BMP2K, BMP4, BMP5, BPNT1, BPTF, BRD8, BRIP1, BSCL2, BTBD19, BTBD3, BTD, BTN2A2, BTN3A2, BUB1, C10orf143, C11orf21, C12orf60, C14orf132, C15orf40, C16orf95, MTNAP1, IL40, C1orf105, C1orf159, C2, C2CD3, C9orf43, CA14, CABLES2, CACNG4, CACTIN, CAD, CALML3, CALML3-AS1, CALML4, CALR, CAMK1, CAMK4, CAMKMT, CAMTA1, CAMTA1-DT, CAPN9, CAPNS1, CASK, CASP4, CASP6, CAST, CASTOR2, CASTOR3P, CAV1, CAVIN2, CBX2, CC2D2A, CC2D2B, CCAR1, CCDC136, CCDC138, CCDC157, CFAP119, CCDC32, CCDC34, CCDC57, CCDC74A, CCDC77, CCDC82, CENATAC, CCDC88A, CCDC90B, CCL24, CCND3, CCNL1, CCNQ, CCT7P2, CD320, CD37, CD46, CD8B2, CD9, CD99, CD99P1, CDC123, CDC25C, CDC7, CDCA2, CDH12P1, CDH12P2, CDH12P3, CDH24, CDK12, CDK5, CDK5RAP2, CDKL5, CDKN2C, CDKN3, CDON, CDPF1, CENPE, CENPF, CENPK, CENPO, CENPS-CORT, CENPT, CENPU, CENPW, CENPX, CEP250, CEP70, CEP78, CEP89, CES3, CFAP36, CFAP44, CGNL1, CHAMP1, CHCHD7, CHD1L, CHD4, CHD9, CHEK2, CHPT1, CHRNA5, CHRND, CHTF18, CIDEC, CIZ1, CKAP2, CKAP5, CKLF, CLCN6, CLEC11A, CLINT1, CLK1, CLK2, CLP1, CLSTN1, CLTRN, CLUH, CNDP2, CNIH4, CNN2, CNTROB, COG4, COG5, COL16A1, COL27A1, COL4A2, COL4A2-AS2, COL8A1 (PMID 38218311)
